GREM1 (Homo sapiens): relations recorded in Comparative Toxicogenomics Database
This database curates links between chemicals and genes. Its gene-to-gene pairs are inferred by rule, often only because both genes are linked to the same chemical, so the cited papers may not show a direct effect.

GREM1 controls expression of ACTA2 [PMID 22525892]; CDH1 [PMID 22525892]; SMAD1 [PMID 22525892]; SMAD5 [PMID 22525892]; SMAD9 [PMID 22525892].
GREM1 has its expression controlled by BMP2; BMP4; BMP6; INS [PMID 28628672]; NOG [PMID 27188386]; TGFB1 [PMID 30165855].
GREM1 has its state changed by AQP7 [PMID 11972053, 32406909]; AQP9 [PMID 11972053, 19341753, 32406909]; AS3MT [PMID 28537708, 32406909]; CTSL [PMID 23968587, 32406909]; GSTO1 [PMID 16930657, 32406909]; PNP [PMID 12928150, 19248796, 32406909]; SLCO1B1 [PMID 16479312, 32406909].
GREM1 is affected by 1,1,1-Trichloro-2-(o-chlorophenyl)-2-(p-chlorophenyl)ethane [PMID 18204070]; 1-chloro-2,4-dinitrobenzene [PMID 20146380]; 1-nitropyrene [PMID 19041380]; 17beta-estradiol [PMID 17404688, 22574217, 30165855]; 2,2',4,4'-Tetrabromodiphenyl ether [PMID 30202865]; 2,3,7,8-tetrachlorodibenzodioxine [PMID 18691609, 19933214, 20067830, 27913140, 29704546, 36370075]; 2-(2-amino-3-methoxyphenyl)chromen-4-one [PMID 17975199]; 2-palmitoylglycerol [PMID 37199045]; 3-Nitrobenzanthrone [PMID 34036453]; 3-isobutyl-1-methyl-7H-xanthine [PMID 28628672]; 4,4'-sulfonyldiphenol [PMID 25912373, 30951980]; 5-aza-2'-deoxycytidine [PMID 16367923]; Arsenic Trioxide [PMID 19128835]; Bisphenol B [PMID 34186270]; CGP 52608 [PMID 28238834]; CH-223191 [PMID 29704546]; Glucose [PMID 10026205, 10744662]; S-(1,2-dichlorovinyl)-L-cysteine [PMID 35811015]; U0126 [PMID 17975199]; aflatoxin M1 [PMID 30928695]; all-trans-retinoic acid [PMID 21934132]; aristolochic acid A [PMID 22525892, 33212167]; arsenite(3-) [PMID 23974009, 32406909]; belinostat [PMID 26272509, 27188386]; benzo[a]pyrene [PMID 21839799, 22178795, 27901495, 34015484].
GREM1 is affected by bisphenol A [PMID 25912373]; bisphenol F [PMID 34186270]; butan-1-ol [PMID 29432896]; butanal [PMID 26079696]; calcitriol [PMID 16002434, 26485663]; cisplatin [PMID 27392435]; copper(II) sulfate [PMID 19549813]; crocidolite asbestos [PMID 17975199, 18687144, 25757056]; deoxynivalenol [PMID 31863870]; dexamethasone [PMID 15268896, 28628672]; dorsomorphin [PMID 27188386]; doxorubicin [PMID 29803840]; entinostat [PMID 26272509]; ethanol [PMID 29432896]; hydrogen peroxide [PMID 32949572]; indometacin [PMID 28628672]; lead diacetate [PMID 27562236]; lipopolysaccharide [PMID 35811015]; mercury dibromide [PMID 26272509, 27188386]; methylmercury chloride [PMID 23179753, 26272509, 27188386, 28001369]; nickel atom [PMID 24768652, 25583101]; nickel sulfate [PMID 22714537]; p-chloromercuribenzoic acid [PMID 26272509, 27188386]; panobinostat [PMID 26272509, 27188386]; paracetamol [PMID 26690555].
GREM1 is affected by phenylmercury acetate [PMID 26272509, 27188386]; progesterone [PMID 17404688, 20726854, 20864642]; silicon dioxide [PMID 23806026, 25895662]; sodium arsenite [PMID 28589171]; temozolomide [PMID 31758290]; tert-butyl hydroperoxide [PMID 15336504]; testosterone enanthate [PMID 17440010]; trichostatin A [PMID 24935251, 26272509, 27188386]; valproic acid [PMID 17292431, 23179753, 23665938, 24383497, 24935251, 25979313 and 4 more]; vorinostat [PMID 26272509, 27188386].
GREM1 is in a complex with G3BP1; RORA.